MNXR121583: N-acetyllactosaminide beta-1,3-N-acetylglucosaminyltransferase

Reaction: UDP (MNXM1102128) + a neolactoheptaosylceramide (MNXM164475) = UDP-N-acetyl-alpha-D-glucosamine (MNXM1104529) + a neolactoside nLc6Cer(d18:1(4E)) (MNXM43846)
Not balanced or not checked.
Compounds:
- UDP (MNXM1102128; chebi:58223), C9H11N2O12P2, charge -3, SMILES O=C1C=CN([C@@H]2O[C@H](COP(=O)([O-])OP(=O)([O-])[O-])[C@@H](O)[C@H]2O)C(=O)N1
- a neolactoheptaosylceramide (MNXM164475; metacycM:Neolactoheptaosylceramides), C67H115N4O38*, charge 0, SMILES [*]C(=O)N[C@@H](CO[C@@H]1O[C@H](CO)[C@@H](O[C@@H]2O[C@H](CO)[C@H](O)[C@H](O[C@@H]3O[C@H](CO)[C@@H](O[C@@H]4O[C@H](CO)[C@H](O)[C@H](O[C@@H]5O[C@H](CO)[C@@H](O[C@@H]6O[C@H](CO)[C@H](O)[C@H](O[C@@H]7O[C@H](CO)[C@@H](O)[C@H](O)[C@H]7NC(C)=O)[C@H]6O)[C@H](O)[C@H]5NC(C)=O)[C@H]4O)[C@H](O)[C@H]3NC(C)=O)[C@H]2O)[C@H](O)[C@H]1O)[C@H](O)/C=C/CCCCCCCCCCCCC
- UDP-N-acetyl-alpha-D-glucosamine (MNXM1104529; chebi:57705), C17H25N3O17P2, charge -2, SMILES CC(=O)N[C@H]1[C@@H](OP(=O)([O-])OP(=O)([O-])OC[C@H]2O[C@@H](N3C=CC(=O)NC3=O)[C@H](O)[C@@H]2O)O[C@H](CO)[C@@H](O)[C@@H]1O
- a neolactoside nLc6Cer(d18:1(4E)) (MNXM43846; chebi:61610), C59H102N3O33*, charge 0, SMILES [*]C(=O)N[C@@H](CO[C@@H]1O[C@H](CO)[C@@H](O[C@@H]2O[C@H](CO)[C@H](O)[C@H](O[C@@H]3O[C@H](CO)[C@@H](O[C@@H]4O[C@H](CO)[C@H](O)[C@H](O[C@@H]5O[C@H](CO)[C@@H](O[C@@H]6O[C@H](CO)[C@H](O)[C@H](O)[C@H]6O)[C@H](O)[C@H]5NC(C)=O)[C@H]4O)[C@H](O)[C@H]3NC(C)=O)[C@H]2O)[C@H](O)[C@H]1O)[C@H](O)/C=C/CCCCCCCCCCCCC
EC numbers: 2.4.1.149 (N-acetyllactosaminide beta-1,3-N-acetylglucosaminyltransferase)

The same reaction in each source database:
- MetaCyc RXN-18307: UDP-N-acetyl-alpha-D-glucosamine + a neolactohexaosylceramide => a neolactoheptaosylceramide + UDP + H+
- ModelSEED rxn46192: UDP-N-acetylglucosamine + Neolactohexaosylceramides = UDP + Neolactoheptaosylceramides
